benzofuran
Rattus norvegicus, Comparative Toxicogenomics Database, MeSH C105430

Interactions in context:
- benzofuran binds to and results in increased activity of AHR protein (PMID 21431309)
